L-isoleucine biosynthesis in Thermoanaerobacter sp. (strain X514)

Class: Amino-acid biosynthesis

Sub-pathway: L-isoleucine from 2-oxobutanoate
Step 2 of 4: Ketol-acid reductoisomerase (NADP(+)), gene ilvC (Teth514_0013), UniProt B0K0Y0, EC 1.1.1.86
  (2R)-2,3-dihydroxy-3-methylbutanoate + NADP(+) = (2S)-2-acetolactate + NADPH + H(+) [RHEA:22068]
  (2R,3R)-2,3-dihydroxy-3-methylpentanoate + NADP(+) = (S)-2-ethyl-2-hydroxy-3-oxobutanoate + NADPH + H(+) [RHEA:13493]
  Cofactors: Mg(2+)
  Function: Involved in the biosynthesis of branched-chain amino acids (BCAA). Catalyzes an alkyl-migration followed by a ketol-acid reduction of (S)-2-acetolactate (S2AL) to yield (R)-2,3-dihydroxy-isovalerate. In the isomerase reaction, S2AL is rearranged via a Mg-dependent methyl migration to produce 3-hydroxy-3-methyl-2-ketobutyrate (HMKB). In the reductase reaction, this 2-ketoacid undergoes a metal-dependent reduction by NADPH to yield (R)-2,3-dihydroxy-isovalerate.
  Evidence for the pathway: by sequence model
